2,4,5,3',4',5'-hexachlorobiphenyl
Mus musculus, Comparative Toxicogenomics Database, MeSH C038372

2,4,5,3',4',5'-hexachlorobiphenyl results in increased activity of protein:
- Ahr (PMID 25654323)
